Candidate Homo sapiens genes, from OCR of the figure and alias matching: PLEC, LOXL2, LAMA3, FASN, HSPG2, DYNC1H1, CCT8, FN1, C3, TF

Paper: PMC5405564
Pathway figure: Unique molecular profile of exosomes derived from primary human proximal tubular epithelial cells under diseased conditions
